AQP7P3 (Homo sapiens): relations recorded in Comparative Toxicogenomics Database

AQP7P3 is affected by paracetamol [PMID 29067470]; rotenone [PMID 29955902]; sodium arsenite [PMID 29301061]; tris(2-butoxyethyl) phosphate [PMID 29024780].